EC 6.2.1.44: 3-(methylthio)propionyl-CoA ligase (BRENDA)
Reaction: ATP + 3-(methylthio)propanoate + CoA = AMP + diphosphate + 3-(methylthio)propanoyl-CoA
Class: Ligases > Forming carbon-sulfur bonds > Acid-thiol ligases
Synonyms: 3-methylmercaptopropionyl-CoA ligase, BTH_DmdB2, BTH_I2141, DmdB, methylmercaptopropionate-coenzyme A ligase, MMPA-CoA ligase, PA4198, PA_DmdB1, PU_DmdB1, RL_DmdB1, RL_DmdB2, RPO_DmdB1, RPO_DmdB2, SAR11_0248, SL1157_1815, SL1157_2728, SPO0677, SPO2045
MetaCyc pathways: 2-methylcitrate cycle I; 2-methylcitrate cycle II; L-isoleucine biosynthesis IV; acrylate degradation II; beta-alanine biosynthesis II; cannabinoid biosynthesis; colupulone and cohumulone biosynthesis; lupulone and humulone biosynthesis; methylthiopropanoate degradation I (cleavage)
BRENDA pathways: alanine metabolism; isoleucine metabolism; lipid metabolism; propanol degradation
KEGG pathways: Butanoate metabolism

Protein:
- BTH_I2141 (Q2SWN7); Burkholderia thailandensis, Burkholderia thailandensis ATCC 700388 [Bullock 2014]
- D0CPY8, D0CV95; Ruegeria lacuscaerulensis, Ruegeria lacuscaerulensis ITI-1157 [Bullock 2014]
- dmdB (Q5LRT0); Ruegeria pomeroyi [Reisch 2011]
- dmdB (Q5LRT0), SPO0677 (Q5LVM3); Ruegeria pomeroyi [Bullock 2014]
- fadD (Q4FP19); Candidatus Pelagibacter ubique, Candidatus Pelagibacter ubique HTCC1062 [Bullock 2014]
- PA4198 (Q9HWI3); Pseudomonas aeruginosa, Pseudomonas aeruginosa ATCC 15692 [Bullock 2014]

Natural substrates and products:
- ATP + 3-(methylthio)propanoate + CoA -> AMP + diphosphate + 3-(methylthio)propionyl-CoA (degradation 3-(methylthio)propanoate, the first product in 3-(dimethylsulfonio)propanoate degradation. 3-(Dimethylsulfonio)propanoate is an osmolyte of many marine algae and certain plants. The global importance of dimethylsulfoniopropionate lies in its availability as a carbon and sulfur source for marine microorganisms and as a precursor of the gas dimethylsulfide, the oceanic emission of which leads to the formation of cloud condensation nuclei and promotion of solar radiation backscatter. Two competing pathways exist for the bacterial catabolism of 3-(dimethylsulfonio)propanoate, one releasing dimethylsulphide and the other releasing methanethiol); Ruegeria pomeroyi [Reisch 2011]
- ATP + 3-(methylthio)propanoate + CoA -> AMP + diphosphate + 3-(methylthio)propionyl-CoA (once released from phytoplankton, marine bacteria degrade dimethylsulfoniopropionate by either the cleavage pathway to form the volatile gas dimethylsulfide or the demethylation pathway, yielding methanethiol, which is readily assimilated or oxidized. The enzyme DmdB, a methylmercaptopropionate-coenzyme A ligase, catalyzes the second step in the demethylation pathway and is a major regulatory point. Two forms of DmdB are present in the marine roseobacter Ruegeria pomeroyi DSS-3, RPO_DmdB1 and RPO_DmdB2); Candidatus Pelagibacter ubique, Ruegeria pomeroyi [Bullock 2014]
- ATP + 3-(methylthio)propanoate + CoA -> AMP + diphosphate + 3-methylmercaptopropionyl-CoA (once released from phytoplankton, marine bacteria degrade dimethylsulfoniopropionate by either the cleavage pathway to form the volatile gas dimethylsulfide or the demethylation pathway, yielding methanethiol, which is readily assimilated or oxidized. The enzyme DmdB, a methylmercaptopropionate-coenzyme A ligase, catalyzes the second step in the demethylation pathway and is a major regulatory point. Two forms of DmdB are present in the marine roseobacter Ruegeria pomeroyi DSS-3, RPO_DmdB1 and RPO_DmdB2); Ruegeria pomeroyi [Bullock 2014]

Substrates and products:
- no activity with acetate, caprylate and caprate; Ruegeria pomeroyi, Ruegeria lacuscaerulensis, Burkholderia thailandensis, Burkholderia thailandensis ATCC 700388, Ruegeria lacuscaerulensis ITI-1157 [Bullock 2014]
- no activity with caprylate and caprate; Ruegeria pomeroyi, Candidatus Pelagibacter ubique, Ruegeria lacuscaerulensis, Pseudomonas aeruginosa, Pseudomonas aeruginosa ATCC 15692, Candidatus Pelagibacter ubique HTCC1062, Ruegeria lacuscaerulensis ITI-1157 [Bullock 2014]
- ATP + 3-(methylthio)propanoate + CoA -> AMP + diphosphate + 3-(methylthio)propionyl-CoA; Ruegeria pomeroyi, Candidatus Pelagibacter ubique, Ruegeria lacuscaerulensis, Pseudomonas aeruginosa, Burkholderia thailandensis [Bullock 2014, Reisch 2011]
- ATP + 3-methylbutanoate + CoA -> AMP + diphosphate + 3-methylbutanoyl-CoA (activity is 14% of the activity with 3-(methylthio)propanoate); Ruegeria pomeroyi [Bullock 2014]
- ATP + 3-methylbutanoate + CoA -> AMP + diphosphate + 3-methylbutanoyl-CoA (activity is 15% of the activity with 3-(methylthio)propanoate); Ruegeria lacuscaerulensis [Bullock 2014]
- ATP + 3-methylbutanoate + CoA -> AMP + diphosphate + 3-methylbutanoyl-CoA (activity is 18% of the activity with 3-(methylthio)propanoate); Pseudomonas aeruginosa [Bullock 2014]
- ATP + 3-methylbutanoate + CoA -> AMP + diphosphate + 3-methylbutanoyl-CoA (activity is 19% of the activity with 3-(methylthio)propanoate); Ruegeria pomeroyi [Bullock 2014]
- ATP + 3-methylbutanoate + CoA -> AMP + diphosphate + 3-methylbutanoyl-CoA (activity is 4% of the activity with 3-(methylthio)propanoate); Burkholderia thailandensis [Bullock 2014]
- ATP + 3-methylbutanoate + CoA -> AMP + diphosphate + 3-methylbutanoyl-CoA (activity is 5% of the activity with 3-(methylthio)propanoate); Ruegeria lacuscaerulensis [Bullock 2014]
- ATP + 3-methylbutanoate + CoA -> AMP + diphosphate + 3-methylbutanoyl-CoA (activity is 8% of the activity with 3-(methylthio)propanoate); Candidatus Pelagibacter ubique [Bullock 2014]
- ATP + acetate + CoA -> AMP + diphosphate + acetyl-CoA (activity is 10% of the activity with 3-(methylthio)propanoate); Ruegeria pomeroyi, Candidatus Pelagibacter ubique, Candidatus Pelagibacter ubique HTCC1062 [Bullock 2014]
- ATP + acetate + CoA -> AMP + diphosphate + acetyl-CoA (activity is 110% of the activity with 3-(methylthio)propanoate); Pseudomonas aeruginosa, Pseudomonas aeruginosa ATCC 15692 [Bullock 2014]
- ATP + acetate + CoA -> AMP + diphosphate + acetyl-CoA (activity is 151% of the activity with 3-(methylthio)propanoate); Ruegeria lacuscaerulensis, Ruegeria lacuscaerulensis ITI-1157 [Bullock 2014]
- ATP + acrylate + CoA -> AMP + diphosphate + acryloyl-CoA (activity is 15% of the activity with 3-(methylthio)propanoate); Burkholderia thailandensis, Burkholderia thailandensis ATCC 700388 [Bullock 2014]
- ATP + acrylate + CoA -> AMP + diphosphate + acryloyl-CoA (activity is 29% of the activity with 3-(methylthio)propanoate); Ruegeria lacuscaerulensis, Ruegeria lacuscaerulensis ITI-1157 [Bullock 2014]
- ATP + acrylate + CoA -> AMP + diphosphate + acryloyl-CoA (activity is 50% of the activity with 3-(methylthio)propanoate); Candidatus Pelagibacter ubique, Candidatus Pelagibacter ubique HTCC1062 [Bullock 2014]
- ATP + acrylate + CoA -> AMP + diphosphate + acryloyl-CoA (activity is 56% of the activity with 3-(methylthio)propanoate); Ruegeria pomeroyi [Bullock 2014]
- ATP + acrylate + CoA -> AMP + diphosphate + acryloyl-CoA (activity is 6% of the activity with 3-(methylthio)propanoate); Ruegeria lacuscaerulensis, Ruegeria lacuscaerulensis ITI-1157 [Bullock 2014]
- ATP + acrylate + CoA -> AMP + diphosphate + acryloyl-CoA (activity is 65% of the activity with 3-(methylthio)propanoate); Pseudomonas aeruginosa, Pseudomonas aeruginosa ATCC 15692 [Bullock 2014]
- ATP + acrylate + CoA -> AMP + diphosphate + acryloyl-CoA (activity is 78% of the activity with 3-(methylthio)propanoate); Ruegeria pomeroyi [Bullock 2014]
- ATP + butyrate + CoA -> AMP + diphosphate + butyryl-CoA (activity is 113% of the activity with 3-(methylthio)propanoate); Ruegeria lacuscaerulensis, Ruegeria lacuscaerulensis ITI-1157 [Bullock 2014]
- ATP + butyrate + CoA -> AMP + diphosphate + butyryl-CoA (activity is 121% of the activity with 3-(methylthio)propanoate); Pseudomonas aeruginosa, Pseudomonas aeruginosa ATCC 15692 [Bullock 2014]
- ATP + butyrate + CoA -> AMP + diphosphate + butyryl-CoA (activity is 160% of the activity with 3-(methylthio)propanoate); Candidatus Pelagibacter ubique, Candidatus Pelagibacter ubique HTCC1062 [Bullock 2014]
- ATP + butyrate + CoA -> AMP + diphosphate + butyryl-CoA (activity is 36% of the activity with 3-(methylthio)propanoate); Ruegeria pomeroyi [Bullock 2014]
- ATP + butyrate + CoA -> AMP + diphosphate + butyryl-CoA (activity is 73% of the activity with 3-(methylthio)propanoate); Ruegeria pomeroyi [Bullock 2014]
- ATP + butyrate + CoA -> AMP + diphosphate + butyryl-CoA (activity is 81% of the activity with 3-(methylthio)propanoate); Ruegeria lacuscaerulensis, Ruegeria lacuscaerulensis ITI-1157 [Bullock 2014]
- ATP + butyrate + CoA -> AMP + diphosphate + butyryl-CoA (activity is 93% of the activity with 3-(methylthio)propanoate); Burkholderia thailandensis, Burkholderia thailandensis ATCC 700388 [Bullock 2014]
- ATP + crotonate + CoA -> AMP + diphosphate + crotonyl-CoA (activity is 109% of the activity with 3-(methylthio)propanoate); Ruegeria pomeroyi [Bullock 2014]
- ATP + crotonate + CoA -> AMP + diphosphate + crotonyl-CoA (activity is 2% of the activity with 3-(methylthio)propanoate); Candidatus Pelagibacter ubique [Bullock 2014]
- ATP + crotonate + CoA -> AMP + diphosphate + crotonyl-CoA (activity is 32% of the activity with 3-(methylthio)propanoate); Ruegeria lacuscaerulensis [Bullock 2014]
- ATP + crotonate + CoA -> AMP + diphosphate + crotonyl-CoA (activity is 41% of the activity with 3-(methylthio)propanoate); Ruegeria lacuscaerulensis [Bullock 2014]
- ATP + crotonate + CoA -> AMP + diphosphate + crotonyl-CoA (activity is 63% of the activity with 3-(methylthio)propanoate); Ruegeria pomeroyi, Pseudomonas aeruginosa [Bullock 2014]
- ATP + crotonate + CoA -> AMP + diphosphate + crotonyl-CoA (activity is 87% of the activity with 3-(methylthio)propanoate); Burkholderia thailandensis [Bullock 2014]
- ATP + hexanoate + CoA -> AMP + diphosphate + hexanoyl-CoA (activity is 12% of the activity with 3-(methylthio)propanoate); Pseudomonas aeruginosa [Bullock 2014]
- ATP + hexanoate + CoA -> AMP + diphosphate + hexanoyl-CoA (activity is 17% of the activity with 3-(methylthio)propanoate); Ruegeria pomeroyi, Ruegeria lacuscaerulensis [Bullock 2014]
- ATP + hexanoate + CoA -> AMP + diphosphate + hexanoyl-CoA (activity is 27% of the activity with 3-(methylthio)propanoate); Ruegeria pomeroyi [Bullock 2014]
- ATP + hexanoate + CoA -> AMP + diphosphate + hexanoyl-CoA (activity is 5% of the activity with 3-(methylthio)propanoate); Candidatus Pelagibacter ubique [Bullock 2014]
- ATP + hexanoate + CoA -> AMP + diphosphate + hexanoyl-CoA (activity is 62% of the activity with 3-(methylthio)propanoate); Ruegeria lacuscaerulensis [Bullock 2014]
- ATP + hexanoate + CoA -> AMP + diphosphate + hexanoyl-CoA (activity is 94% of the activity with 3-(methylthio)propanoate); Burkholderia thailandensis [Bullock 2014]
- ATP + isobutyrate + CoA -> AMP + diphosphate + isobutyryl-CoA (activity is 10% of the activity with 3-(methylthio)propanoate); Ruegeria lacuscaerulensis [Bullock 2014]
- ATP + isobutyrate + CoA -> AMP + diphosphate + isobutyryl-CoA (activity is 12% of the activity with 3-(methylthio)propanoate); Ruegeria pomeroyi [Bullock 2014]
- ATP + isobutyrate + CoA -> AMP + diphosphate + isobutyryl-CoA (activity is 13% of the activity with 3-(methylthio)propanoate); Candidatus Pelagibacter ubique [Bullock 2014]
- ATP + isobutyrate + CoA -> AMP + diphosphate + isobutyryl-CoA (activity is 30% of the activity with 3-(methylthio)propanoate); Ruegeria pomeroyi [Bullock 2014]
- ATP + isobutyrate + CoA -> AMP + diphosphate + isobutyryl-CoA (activity is 48% of the activity with 3-(methylthio)propanoate); Pseudomonas aeruginosa [Bullock 2014]
- ATP + isobutyrate + CoA -> AMP + diphosphate + isobutyryl-CoA (activity is 5% of the activity with 3-(methylthio)propanoate); Burkholderia thailandensis [Bullock 2014]
- ATP + isobutyrate + CoA -> AMP + diphosphate + isobutyryl-CoA (activity is 7% of the activity with 3-(methylthio)propanoate); Ruegeria lacuscaerulensis [Bullock 2014]
- ATP + methylbutyrate + CoA -> AMP + diphosphate + methylbutyryl-CoA (activity is 10% of the activity with 3-(methylthio)propanoate); Ruegeria pomeroyi [Bullock 2014]
- ATP + methylbutyrate + CoA -> AMP + diphosphate + methylbutyryl-CoA (activity is 18% of the activity with 3-(methylthio)propanoate); Ruegeria lacuscaerulensis [Bullock 2014]
- ATP + methylbutyrate + CoA -> AMP + diphosphate + methylbutyryl-CoA (activity is 20% of the activity with 3-(methylthio)propanoate); Ruegeria lacuscaerulensis [Bullock 2014]
- ATP + methylbutyrate + CoA -> AMP + diphosphate + methylbutyryl-CoA (activity is 23% of the activity with 3-(methylthio)propanoate); Burkholderia thailandensis [Bullock 2014]
- ATP + methylbutyrate + CoA -> AMP + diphosphate + methylbutyryl-CoA (activity is 24% of the activity with 3-(methylthio)propanoate); Pseudomonas aeruginosa [Bullock 2014]
- ATP + methylbutyrate + CoA -> AMP + diphosphate + methylbutyryl-CoA (activity is 39% of the activity with 3-(methylthio)propanoate); Ruegeria pomeroyi [Bullock 2014]
- ATP + methylbutyrate + CoA -> AMP + diphosphate + methylbutyryl-CoA (activity is 8% of the activity with 3-(methylthio)propanoate); Candidatus Pelagibacter ubique [Bullock 2014]
- ATP + pentanoate + CoA -> AMP + diphosphate + pentanoyl-CoA (activity is 179% of the activity with 3-(methylthio)propanoate); Ruegeria lacuscaerulensis, Ruegeria lacuscaerulensis ITI-1157 [Bullock 2014]
- ATP + pentanoate + CoA -> AMP + diphosphate + pentanoyl-CoA (activity is 18% of the activity with 3-(methylthio)propanoate); Candidatus Pelagibacter ubique [Bullock 2014]
- ATP + pentanoate + CoA -> AMP + diphosphate + pentanoyl-CoA (activity is 31% of the activity with 3-(methylthio)propanoate); Ruegeria pomeroyi [Bullock 2014]
- ATP + pentanoate + CoA -> AMP + diphosphate + pentanoyl-CoA (activity is 49% of the activity with 3-(methylthio)propanoate); Ruegeria lacuscaerulensis [Bullock 2014]
- ATP + pentanoate + CoA -> AMP + diphosphate + pentanoyl-CoA (activity is 51% of the activity with 3-(methylthio)propanoate); Ruegeria pomeroyi [Bullock 2014]
- ATP + pentanoate + CoA -> AMP + diphosphate + pentanoyl-CoA (activity is 68% of the activity with 3-(methylthio)propanoate); Burkholderia thailandensis, Burkholderia thailandensis ATCC 700388 [Bullock 2014]
- ATP + pentanoate + CoA -> AMP + diphosphate + pentanoyl-CoA (activity is 91% of the activity with 3-(methylthio)propanoate); Pseudomonas aeruginosa [Bullock 2014]
- ATP + propionate + CoA -> AMP + diphosphate + propionyl-CoA (activity is 124% of the activity with 3-(methylthio)propanoate); Pseudomonas aeruginosa, Pseudomonas aeruginosa ATCC 15692 [Bullock 2014]
- ATP + propionate + CoA -> AMP + diphosphate + propionyl-CoA (activity is 126% of the activity with 3-(methylthio)propanoate); Ruegeria lacuscaerulensis, Ruegeria lacuscaerulensis ITI-1157 [Bullock 2014]
- ATP + propionate + CoA -> AMP + diphosphate + propionyl-CoA (activity is 13% of the activity with 3-(methylthio)propanoate); Candidatus Pelagibacter ubique, Candidatus Pelagibacter ubique HTCC1062 [Bullock 2014]
- ATP + propionate + CoA -> AMP + diphosphate + propionyl-CoA (activity is 16% of the activity with 3-(methylthio)propanoate); Ruegeria pomeroyi [Bullock 2014]
- ATP + propionate + CoA -> AMP + diphosphate + propionyl-CoA (activity is 45% of the activity with 3-(methylthio)propanoate); Burkholderia thailandensis, Burkholderia thailandensis ATCC 700388 [Bullock 2014]
- ATP + propionate + CoA -> AMP + diphosphate + propionyl-CoA (activity is 72% of the activity with 3-(methylthio)propanoate); Ruegeria lacuscaerulensis, Ruegeria lacuscaerulensis ITI-1157 [Bullock 2014]
- ATP + propionate + CoA -> AMP + diphosphate + propionyl-CoA (activity is 77% of the activity with 3-(methylthio)propanoate); Ruegeria pomeroyi [Bullock 2014]

Metals and ions:
- (NH4)2SO4 (0.4 M, 1.5fold enhancement of activity); Ruegeria pomeroyi [Bullock 2014]
- K2SO4 (0.4 M, 1.3fold enhancement of activity); Burkholderia thailandensis [Bullock 2014]
- K2SO4 (0.4 M, 1.6fold enhancement of activity); Ruegeria pomeroyi [Bullock 2014]
- KCl (0.4 M, 1.4fold enhancement of activity); Ruegeria lacuscaerulensis [Bullock 2014]
- LiCl (0.4 M, 1.4fold enhancement of activity); Ruegeria lacuscaerulensis [Bullock 2014]
- LiCl (0.4 M, 3fold enhancement of activity); Ruegeria pomeroyi [Bullock 2014]
- Mg2+ (required for activity); Ruegeria pomeroyi, Candidatus Pelagibacter ubique, Ruegeria lacuscaerulensis, Pseudomonas aeruginosa, Burkholderia thailandensis [Bullock 2014]
- Na2SO4 (0.4 M, 1.2fold enhancement of activity); Ruegeria pomeroyi [Bullock 2014]
- NH4Cl (0.4 M, 1.6fold enhancement of activity); Ruegeria lacuscaerulensis [Bullock 2014]
- NH4Cl (0.4 M, 2.1fold enhancement of activity); Ruegeria pomeroyi [Bullock 2014]

Inhibitors (-):
- no inhibition by dimethylsulfoniopropionate; Burkholderia thailandensis, Pseudomonas aeruginosa [Bullock 2014]
- no inhibition by dimethylsulfoniopropionate; no inhibition by dimethylsulfoniopropionate; Ruegeria lacuscaerulensis [Bullock 2014]
- (NH4)2SO4 (0.4 M, 14% inhibition); Candidatus Pelagibacter ubique [Bullock 2014]
- (NH4)2SO4 (0.4 M, 29% inhibition; 0.4 M, 43% inhibition); Ruegeria lacuscaerulensis [Bullock 2014]
- (NH4)2SO4 (0.4 M, 75% inhibition); Ruegeria pomeroyi [Bullock 2014]
- (NH4)2SO4 (0.4 M, 93% inhibition); Burkholderia thailandensis [Bullock 2014]
- dimethylsulfoniopropionate (inhibited by physiological concentrations (70 mM). ADP reverses the inhibition of RPO_DmdB1, suggesting that this enzyme was responsive to cellular energy charge; inhibited by physiological concentrations (70 mM). ADP reverses the inhibition of RPO_DmdB1, suggesting that this enzyme was responsive to cellular energy charge. 3-(Methylthio)propanoate reverses the inhibition of RPO_DmdB2, suggesting that a complex regulatory system exists); Ruegeria pomeroyi [Bullock 2014]
- K2SO4 (0.4 M, 16% inhibition); Candidatus Pelagibacter ubique [Bullock 2014]
- K2SO4 (0.4 M, 5% inhibition; 0.4 M, 90% inhibition); Ruegeria lacuscaerulensis [Bullock 2014]
- K2SO4 (0.4 M, 68% inhibition); Ruegeria pomeroyi [Bullock 2014]
- KCl (0.4 M, 55% inhibition; 0.4 M, 70% inhibition); Ruegeria pomeroyi [Bullock 2014]
- KCl (0.4 M, 73% inhibition); Burkholderia thailandensis [Bullock 2014]
- KCl (0.4 M, 8% inhibition); Candidatus Pelagibacter ubique [Bullock 2014]
- Li2SO4 (0.4 M, 41% inhibition; 0.4 M, 57% inhibition); Ruegeria lacuscaerulensis [Bullock 2014]
- Li2SO4 (0.4 M, 82% inhibition; 0.4 M, 82% inhibition); Ruegeria pomeroyi [Bullock 2014]
- Li2SO4 (0.4 M, 92% inhibition); Burkholderia thailandensis, Candidatus Pelagibacter ubique [Bullock 2014]
- LiCl (0.4 M, 59% inhibition); Ruegeria pomeroyi [Bullock 2014]
- LiCl (0.4 M, 87% inhibition); Burkholderia thailandensis [Bullock 2014]
- LiCl (0.4 M, 91% inhibition); Candidatus Pelagibacter ubique [Bullock 2014]
- Na2SO4 (0.4 M, 58% inhibition; 0.4 M, 66% inhibition); Ruegeria lacuscaerulensis [Bullock 2014]
- Na2SO4 (0.4 M, 60% inhibition); Candidatus Pelagibacter ubique [Bullock 2014]
- Na2SO4 (0.4 M, 68% inhibition); Ruegeria pomeroyi [Bullock 2014]
- Na2SO4 (0.4 M, 84% inhibition); Burkholderia thailandensis [Bullock 2014]
- NaCl (0.4 M, 50% inhibition; 0.4 M, 60% inhibition); Ruegeria pomeroyi [Bullock 2014]
- NaCl (0.4 M, 57% inhibition); Candidatus Pelagibacter ubique [Bullock 2014]
- NaCl (0.4 M, 92% inhibition); Burkholderia thailandensis [Bullock 2014]
- NaCl (0.4 M,10% inhibition; 0.4 M, 14% inhibition); Ruegeria lacuscaerulensis [Bullock 2014]
- NH4Cl (0.4 M, 32% inhibition); Candidatus Pelagibacter ubique [Bullock 2014]
- NH4Cl (0.4 M, 50% inhibition); Ruegeria lacuscaerulensis [Bullock 2014]
- NH4Cl (0.4 M, 55% inhibition); Burkholderia thailandensis [Bullock 2014]
- NH4Cl (0.4 M, 94% inhibition); Ruegeria pomeroyi [Bullock 2014]
- potassium acetate (0.4 M, 16% inhibition); Candidatus Pelagibacter ubique [Bullock 2014]
- potassium acetate (0.4 M, 51% inhibition; 0.4 M, 73% inhibition); Ruegeria pomeroyi [Bullock 2014]
- potassium acetate (0.4 M, 56% inhibition); Ruegeria lacuscaerulensis [Bullock 2014]
- potassium acetate (0.4 M, 7% inhibition); Burkholderia thailandensis [Bullock 2014]
- Sodium acetate (0.4 M, 45% inhibition); Burkholderia thailandensis [Bullock 2014]
- Sodium acetate (0.4 M, 61% inhibition); Candidatus Pelagibacter ubique [Bullock 2014]
- Sodium acetate (0.4 M, 66% inhibition; 0.4 M, 86% inhibition); Ruegeria pomeroyi [Bullock 2014]
- Sodium acetate (0.4 M, 68% inhibition; 0.4 M, 88% inhibition); Ruegeria lacuscaerulensis [Bullock 2014]

KM:
- 0.01 mM for Butyrate (pH 7.5, 22°C); Candidatus Pelagibacter ubique [Bullock 2014]
- 0.02 mM for Butyrate (pH 7.5, 22°C); Ruegeria pomeroyi [Bullock 2014]
- 0.04 mM for 3-(methylthio)propanoate (pH 7.5, 22°C); Candidatus Pelagibacter ubique [Bullock 2014]
- 0.04 mM for propionate (pH 7.5, 22°C); Candidatus Pelagibacter ubique, Ruegeria pomeroyi [Bullock 2014]
- 0.07 mM for 3-(methylthio)propanoate (pH 7.5, 22°C); Ruegeria pomeroyi [Bullock 2014]
- 0.08 mM for 3-(methylthio)propanoate (pH 7.5, 22°C); Ruegeria pomeroyi [Bullock 2014]
- 0.1-2 mM for Butyrate (pH 7.5, 22°C); Ruegeria pomeroyi [Bullock 2014]
- 0.44 mM for Acrylate (pH 7.5, 22°C); Candidatus Pelagibacter ubique [Bullock 2014]
- 0.9 mM for Acrylate (pH 7.5, 22°C); Ruegeria pomeroyi [Bullock 2014]
- 3.11 mM for propionate (pH 7.5, 22°C); Ruegeria pomeroyi [Bullock 2014]
- 5.25 mM for Acrylate (pH 7.5, 22°C); Ruegeria pomeroyi [Bullock 2014]

kcat:
- 1 s-1 for Acrylate (pH 7.5, 22°C); Ruegeria pomeroyi [Bullock 2014]
- 10.8 s-1 for propionate (pH 7.5, 22°C); Ruegeria pomeroyi [Bullock 2014]
- 14.3 s-1 for Acrylate (pH 7.5, 22°C); Ruegeria pomeroyi [Bullock 2014]
- 14.4 s-1 for Butyrate (pH 7.5, 22°C); Ruegeria pomeroyi [Bullock 2014]
- 14.9 s-1 for 3-(methylthio)propanoate (pH 7.5, 22°C); Ruegeria pomeroyi [Bullock 2014]
- 17.7 s-1 for propionate (pH 7.5, 22°C); Candidatus Pelagibacter ubique [Bullock 2014]
- 18.7 s-1 for 3-(methylthio)propanoate (pH 7.5, 22°C); Ruegeria pomeroyi [Bullock 2014]
- 22.3 s-1 for Acrylate (pH 7.5, 22°C); Candidatus Pelagibacter ubique [Bullock 2014]
- 29.4 s-1 for 3-(methylthio)propanoate (pH 7.5, 22°C); Candidatus Pelagibacter ubique [Bullock 2014]
- 3.7 s-1 for propionate (pH 7.5, 22°C); Ruegeria pomeroyi [Bullock 2014]
- 43.8 s-1 for Butyrate (pH 7.5, 22°C); Candidatus Pelagibacter ubique [Bullock 2014]
- 7.2 s-1 for Butyrate (pH 7.5, 22°C); Ruegeria pomeroyi [Bullock 2014]

kcat/KM:
- 0.2 mM-1 s-1 for Acrylate (pH 7.5, 22°C); Ruegeria pomeroyi [Bullock 2014]
- 1.2 mM-1 s-1 for propionate (pH 7.5, 22°C); Ruegeria pomeroyi [Bullock 2014]
- 1031 mM-1 s-1 for Butyrate (pH 7.5, 22°C); Ruegeria pomeroyi [Bullock 2014]
- 16 mM-1 s-1 for Acrylate (pH 7.5, 22°C); Ruegeria pomeroyi [Bullock 2014]
- 213 mM-1 s-1 for 3-(methylthio)propanoate (pH 7.5, 22°C); Ruegeria pomeroyi [Bullock 2014]
- 233 mM-1 s-1 for 3-(methylthio)propanoate (pH 7.5, 22°C); Ruegeria pomeroyi [Bullock 2014]
- 271 mM-1 s-1 for propionate (pH 7.5, 22°C); Ruegeria pomeroyi [Bullock 2014]
- 3370 mM-1 s-1 for Butyrate (pH 7.5, 22°C); Candidatus Pelagibacter ubique [Bullock 2014]
- 50 mM-1 s-1 for Acrylate (pH 7.5, 22°C); Candidatus Pelagibacter ubique [Bullock 2014]
- 505 mM-1 s-1 for propionate (pH 7.5, 22°C); Candidatus Pelagibacter ubique [Bullock 2014]
- 71 mM-1 s-1 for Butyrate (pH 7.5, 22°C); Ruegeria pomeroyi [Bullock 2014]
- 735 mM-1 s-1 for 3-(methylthio)propanoate (pH 7.5, 22°C); Candidatus Pelagibacter ubique [Bullock 2014]

Specific activity:
- 0.118 µmol/min/mg (chemostat, pH and temperature not specified in the publication); Ruegeria pomeroyi [Reisch 2011]
- 15 µmol/min/mg (pH 7.5, 22°C); Ruegeria pomeroyi [Bullock 2014]
- 16 µmol/min/mg (pH 7.5, 22°C); Ruegeria pomeroyi [Bullock 2014]
- 28 µmol/min/mg (pH 7.5, 22°C); Candidatus Pelagibacter ubique [Bullock 2014]

Function:
- malfunction (growth of a dmdB mutant (SPO2045::tet) is somewhat delayed during growth on 3-(methylthio)propionate. Following growth with 3-(dimethylsulphonio)propanoate, the DmdB activity is reduced by only 40% compared to the wild-type); Ruegeria pomeroyi [Reisch 2011]
- metabolism (in extracts of chemostat-grown cells the levels of DmdB, DmdC and DmdD activities exceed the minimum level, 57 nmol/min* mg of protein, necessary to support growth. The amount of transcripts for dmdB, dmdC and dmdD increased during growth on 3-(methylthio)propanoate or 3-(dimethylsulphonio)propanoate, as expected if the pathway is required for methylmercaptopropionate metabolism); Ruegeria pomeroyi [Reisch 2011]
- metabolism (two forms of DmdB are present in the marine roseobacter Ruegeria pomeroyi DSS-3, RPO_DmdB1 and RPO_DmdB2. They are differentially expressed depending on carbon source. RPO_dmdB1 exhibits overall lower steady-state levels of mRNA than RPO_dmdB2 for dimethylsulfoniopropionate, 3-(methylthio)propanoate, or methionine as the sole source of carbon. Although the levels of the RPO_dmdB1 transcripts increases during growth on DMSP and methionine, it is always lower than those of RPO_dmdB2. For that reason, RPO_dmdB2 appears to be the major DmdB during growth on compounds leading to 3-(methylthio)propanoate formation); Ruegeria pomeroyi [Bullock 2014]

Expression:
- two forms of DmdB are present in the marine roseobacter Ruegeria pomeroyi DSS-3, RPO_DmdB1 and RPO_DmdB2. They are differentially expressed depending on carbon source. RPO_dmdB1 exhibits overall lower steady-state levels of mRNA than RPO_dmdB2 for dimethylsulfoniopropionate, 3-(methylthio)propanoate, or methionine as the sole source of carbon. Although the levels of the RPO_dmdB1 transcripts increases during growth on dimethylsulfoniopropionate and methionine, it is always lower than those of RPO_dmdB2. For that reason, RPO_dmdB2 appears to be the major DmdB during growth on compounds leading to 3-(methylthio)propanoate formation; Ruegeria pomeroyi [Bullock 2014]
- up-regulated (the amount of transcripts for dmdB, dmdC and dmdD increases during growth of wild-type enzyme on 3-(methylthio)propanoate or 3-(dimethylsulphonio)propanoate, as expected if the pathway is required for 3-(methylthio)propanoate metabolism); Ruegeria pomeroyi [Reisch 2011]

Subunits:
- x * 59066, calculated from sequence; Ruegeria pomeroyi [Reisch 2011]
- x * 59143, calculated from sequence; Ruegeria lacuscaerulensis [Bullock 2014]
- x * 59400, calculated from sequence; Ruegeria lacuscaerulensis [Bullock 2014]
- x * 59548, calculated from sequence; Pseudomonas aeruginosa [Bullock 2014]
- x * 64781, calculated from sequence; Burkholderia thailandensis [Bullock 2014]
- dimer (2 * 58000, SDS-PAGE); Ruegeria pomeroyi [Bullock 2014]
- dimer (2 * 59000, SDS-PAGE); Candidatus Pelagibacter ubique [Bullock 2014]
- dimer (2 * 59066, calculated from sequence); Ruegeria pomeroyi [Bullock 2014]
- dimer (2 * 59166, calculated from sequence); Ruegeria pomeroyi [Bullock 2014]
- dimer (2 * 61340, calculated from sequence); Candidatus Pelagibacter ubique [Bullock 2014]
- dimer (2 * 62000, SDS-PAGE); Ruegeria pomeroyi [Bullock 2014]

Molecular weight:
- 108000 Da (gel filtration); Candidatus Pelagibacter ubique [Bullock 2014]
- 112000 Da (gel filtration); Ruegeria pomeroyi [Bullock 2014]
- 122000 Da (gel filtration); Ruegeria pomeroyi [Bullock 2014]
- 58000 Da (2 * 58000, SDS-PAGE); Ruegeria pomeroyi [Bullock 2014]
- 59000 Da (2 * 59000, SDS-PAGE); Candidatus Pelagibacter ubique [Bullock 2014]
- 59066 Da (2 * 59066, calculated from sequence); Ruegeria pomeroyi [Bullock 2014]
- 59066 Da (x * 59066, calculated from sequence); Ruegeria pomeroyi [Reisch 2011]
- 59143 Da (x * 59143, calculated from sequence); Ruegeria lacuscaerulensis [Bullock 2014]
- 59166 Da (2 * 59166, calculated from sequence); Ruegeria pomeroyi [Bullock 2014]
- 59400 Da (x * 59400, calculated from sequence); Ruegeria lacuscaerulensis [Bullock 2014]
- 59548 Da (x * 59548, calculated from sequence); Pseudomonas aeruginosa [Bullock 2014]
- 61340 Da (2 * 61340, calculated from sequence); Candidatus Pelagibacter ubique [Bullock 2014]
- 62000 Da (2 * 62000, SDS-PAGE); Ruegeria pomeroyi [Bullock 2014]
- 64781 Da (x * 64781, calculated from sequence); Burkholderia thailandensis [Bullock 2014]

pH optimum:
- 7; Ruegeria pomeroyi [Bullock 2014]
- 7.5; Ruegeria pomeroyi, Candidatus Pelagibacter ubique [Bullock 2014]

Temperature optimum:
- 22 °C (assay at room temperature); Ruegeria pomeroyi, Candidatus Pelagibacter ubique [Bullock 2014]

Temperature range:
- 10-30 °C (activity at 10°C and at 30°C is nearly the same as at room temperature); Ruegeria pomeroyi, Candidatus Pelagibacter ubique [Bullock 2014]

Storage:
- -20°C, stable in 100 mM HEPES for up to 6 months; Candidatus Pelagibacter ubique [Bullock 2014]
- -20°C, stable in a solution of 100 mM KHPO4 for up to 2 months; Ruegeria pomeroyi [Bullock 2014]

Cloning:
- expression in Escherichia coli; Ruegeria pomeroyi, Candidatus Pelagibacter ubique, Ruegeria lacuscaerulensis, Pseudomonas aeruginosa, Burkholderia thailandensis [Bullock 2014]
- the dmdB gene is cloned into the pET101 expression vector and expressed in Escherichia coli, and the recombinant Escherichia coli strain possesses 3-(methylthio)propionyl-CoA ligase activity, whereas the host strain alone does not; Ruegeria pomeroyi [Reisch 2011]

Names used:
- BTH_DmdB2; Burkholderia thailandensis [Bullock 2014]
- BTH_I2141; Burkholderia thailandensis [Bullock 2014]
- DmdB; Candidatus Pelagibacter ubique, Ruegeria lacuscaerulensis, Pseudomonas aeruginosa, Burkholderia thailandensis, Ruegeria pomeroyi [Bullock 2014, Reisch 2011]
- DmdB (two forms of DmdB are present in the marine roseobacter Ruegeria pomeroyi DSS-3, RPO_DmdB1 and RPO_DmdB2); Ruegeria pomeroyi [Bullock 2014]
- methylmercaptopropionate-coenzyme A ligase; Ruegeria pomeroyi, Candidatus Pelagibacter ubique, Ruegeria lacuscaerulensis, Pseudomonas aeruginosa, Burkholderia thailandensis [Bullock 2014]
- MMPA-CoA ligase; Ruegeria pomeroyi, Candidatus Pelagibacter ubique, Ruegeria lacuscaerulensis, Pseudomonas aeruginosa, Burkholderia thailandensis [Bullock 2014, Reisch 2011]
- PA4198; Pseudomonas aeruginosa [Bullock 2014]
- PA_DmdB1; Pseudomonas aeruginosa [Bullock 2014]
- PU_DmdB1; Candidatus Pelagibacter ubique [Bullock 2014]
- RL_DmdB1; Ruegeria lacuscaerulensis [Bullock 2014]
- RL_DmdB2; Ruegeria lacuscaerulensis [Bullock 2014]
- RPO_DmdB1 (two forms of DmdB are present in the marine roseobacter Ruegeria pomeroyi DSS-3, RPO_DmdB1 and RPO_DmdB2); Ruegeria pomeroyi [Bullock 2014]
- RPO_DmdB2 (two forms of DmdB are present in the marine roseobacter Ruegeria pomeroyi DSS-3, RPO_DmdB1 and RPO_DmdB2); Ruegeria pomeroyi [Bullock 2014]
- SAR11_0248; Candidatus Pelagibacter ubique [Bullock 2014]
- SL1157_1815; Ruegeria lacuscaerulensis [Bullock 2014]
- SL1157_2728; Ruegeria lacuscaerulensis [Bullock 2014]
- SPO0677; Ruegeria pomeroyi [Bullock 2014]
- SPO2045; Ruegeria pomeroyi [Bullock 2014, Reisch 2011]

References:
[Bullock 2014] Bullock, H.A.; Reisch, C.R.; Burns, A.S.; Moran, M.A.; Whitman, W.B. Regulatory and functional diversity of methylmercaptopropionate coenzyme A ligases from the dimethylsulfoniopropionate demethylation pathway in Ruegeria pomeroyi DSS-3 and other proteobacteria (2014), J. Bacteriol., 196, 1275-1285.
[Reisch 2011] Reisch, C.R.; Stoudemayer, M.J.; Varaljay, V.A.; Amster, I.J.; Moran, M.A.; Whitman, W.B. Novel pathway for assimilation of dimethylsulphoniopropionate widespread in marine bacteria (2011), Nature, 473, 208-211.